One subsystem of iECIAI1_1343, a genome-scale metabolic model of Escherichia coli IAI1: 8 reactions and 7 genes.
The model file names no subsystems; reactions are grouped by the subsystem or pathway that their identifiers have in BiGG, VMH, KEGG or MetaCyc, so a group may be only a fragment of its pathway.

1. Methylglyoxal synthase, EC 4.2.3.3
   Dihydroxyacetone phosphate => Methylglyoxal + Phosphate  (cytosol)
   Genes: mgsA [ECIAI1_1004]

2. L-Lactaldehyde:NADP+ 1-oxidoreductase, EC 1.1.1.283, 1.2.1.49
   H+ + Methylglyoxal + NADPH => L-Lactaldehyde + NADP+  (cytosol)

3. Lactoylglutathione lyase, EC 4.4.1.5
   Reduced glutathione + Methylglyoxal => (R)-S-Lactoylglutathione  (cytosol)
   Genes: gloA [ECIAI1_1703]

4. Aldose reductase (methylglyoxal), EC 1.1.1.-
   H+ + Methylglyoxal + NADPH => Acetol cytosol + NADP+  (cytosol)
   Genes: dkgA [ECIAI1_3161] or dkgB [ECIAI1_0215] or yeaE [ECIAI1_1845] or yghZ [ECIAI1_3150]

5. Glyoxalase III, EC 4.2.1.130
   H2O + Methylglyoxal => H+ + D-Lactate  (cytosol)

6. D-Lactaldehyde:NAD+ 1-oxidoreductase, EC 1.1.1.79, 1.1.1.78
   H+ + Methylglyoxal + NADH => D-Lactaldehyde + NAD+  (cytosol)
   Genes: gldA [ECIAI1_4154]

7. Lacaldehyde reductase (R-propane-1,2-diol forming), EC 1.1.1.77
   H+ + D-Lactaldehyde + NADH <=> (R)-Propane-1,2-diol + NAD+  (cytosol)

8. Aminoacetone:oxygen oxidoreductase(deaminating)(flavin-containing), EC 1.4.3.4, 1.4.3.21, 1.4.3.6
   Aminoacetone + H2O + O2 => Hydrogen peroxide + Methylglyoxal + Ammonium  (cytosol)

Subsystem: Methylglyoxal Metabolism